Representation of the reciprocal links between cancer and thrombosis
Cancer-Associated Thrombosis: Risk Factors, Molecular Mechanisms, Future Management. Marwa S. Hamza, et al. Clin Appl Thromb Hemost. 2020 Jan-Dec;26:1076029620954282. PMC7476343, F1

Representation of the reciprocal links between cancer and thrombosis. Tumor cells can express procoagulant factors, such as tissue factor (TF), that trigger the cascade of coagulation, which would be suppressed by mechanisms that induce endothelial tissue factor pathway inhibitors (TFPI). Tumor cells interact with endothelial cells, platelets, and leukocytes and these interactions induce inflammatory cytokines and pro-angiogenic factors such as vascular endothelial growth factor (VEGF). Neutrophil attraction contributes to the accumulation of neutrophil extracellular traps (NETs) and triggers adhesion, activation, and generation of thrombin. In general, the adherence of cancer to the endothelium causes the release of procoagulants and formation of thrombus, leading to CAT occurrence. TF also triggers the generation of factor VIIa, factor Xa, and thrombin (IIa), which activate platelets and induce protease-activated receptor-mediated signaling. The plasminogen activator (PA) system is expressed on platelets and it consists of plasminogen activators: urokinase plasminogen activator (uPA), tissue plasminogen activator (tPA), cell membrane receptor for uPA (uPAR), and the plasminogen activator inhibitors plasminogen activator inhibitor 1 (PAI-1) and plasmin. The PA system has an effect on cell adhesion and migration, which is particularly important in cancer progression. Also, TF suppress vasculoprotective molecules, such as thrombomodulin (TM). Release of von willebrand factor (VWF) promotes recruitment, adhesion, and activation of platelets and leukocytes with formation of NETs. abbreviations: APC, activated protein C; GAGS, glycosaminoglycans heparin sulfate; PC, protein C; PCI, protein C inhibitor; TNF, tumor necrosis factor-alpha.

Text mining of the figure suggests these Homo sapiens genes: CAT, APC, PC, TF, VWF
